EC 3.1.2.20: acyl-CoA hydrolase (BRENDA) (part 4 of 7)

Protein in Haemophilus influenzae: studied in [Poupon 1999]; HI_0827 (P44886) [Zhuang 2008]; HI_0827 (P44886) (stain Rd KW20) [Willis 2008]
Natural substrates and products in Haemophilus influenzae: 4-Hydroxybenzoyl-CoA + H2O -> 4-Hydroxybenzoate + CoA [Zhuang 2008]; acetyl-CoA + H2O -> CoA + acetate [Zhuang 2008]; the long, medium, and short chain fatty acyl-CoAs are very good substrates as are the small acyl-CoA metabolites [Zhuang 2008]; the substrate activity of propionyl-s-N-acetylcysteine is negligible and that of n-butyryl-pantetheine phosphate low, it is evident YciA does not target acylated holoacyl carrier proteins or other acylated proteins as substrates [Zhuang 2008]; YciA is responsible for the efficient, indiscriminant CoA-regulated hydrolysis of cellular acyl-CoA thioesters in a wide range of bacteria and hypothesize that this activity may support membrane biogenesis [Zhuang 2008]
Substrates and products in Haemophilus influenzae: 3-hydroxyphenylacetyl-CoA + H2O -> CoA + 3-hydroxyphenylacetate [Zhuang 2008]; 4-hydroxyphenylacetyl-CoA + H2O -> CoA + 4-hydroxyphenylacetate [Zhuang 2008]; acetoacetyl-CoA + H2O -> CoA + acetoacetate [Zhuang 2008]; arachidoyl-CoA + H2O -> CoA + arachidate [Zhuang 2008]; beta-methylcrotonyl-CoA + H2O -> CoA + beta-methylcrotonate [Zhuang 2008]; crotonyl-CoA + H2O -> CoA + crotonate [Zhuang 2008]; DL-3-hydroxy-3-methylglutaryl-CoA + H2O -> CoA + 3-hydroxy-3-methylglutarate [Zhuang 2008]; DL-3-hydroxybutyryl-CoA + H2O -> CoA + ? [Zhuang 2008]; glutaryl-CoA + H2O -> CoA + glutarate [Zhuang 2008]; hexanoyl-CoA + H2O -> CoA + hexanoate [Zhuang 2008]; isobutyryl-CoA + H2O -> CoA + isobutyrate [Zhuang 2008, Willis 2008]; isovaleryl-CoA + H2O -> CoA + isovalerate [Zhuang 2008]; lauroyl-CoA + H2O -> CoA + laurate [Zhuang 2008]; linoleoyl-CoA + H2O -> CoA + linolate [Zhuang 2008]; malonyl-CoA + H2O -> CoA + malonate [Zhuang 2008]; methylmalonyl-CoA + H2O -> CoA + methylmalonate [Zhuang 2008]; myristoyl-CoA + H2O -> CoA + myristate [Zhuang 2008]; n-butyryl-CoA + H2O -> CoA + n-butyrate [Zhuang 2008]; n-butyryl-pantetheine phosphate + H2O -> ? [Zhuang 2008]; n-decanoyl-CoA + H2O -> CoA + n-decanoate [Zhuang 2008]; n-octanoyl-CoA + H2O -> CoA + n-octanoate [Zhuang 2008]; oleoyl-CoA + H2O -> CoA + oleate [Zhuang 2008]; palmitoleoyl-CoA + H2O -> CoA + palmitoleoate [Zhuang 2008]; palmitoyl-CoA + H2O -> CoA + palmitate [Zhuang 2008]; phenylacetyl-CoA + H2O -> CoA + phenylacetate [Zhuang 2008]; propionyl-CoA + H2O -> CoA + propionate [Zhuang 2008]; propionyl-s-N-acetylcysteamine + H2O -> CoA + ? [Zhuang 2008]; stearoyl-CoA + H2O -> CoA + stearate [Zhuang 2008]; succinyl-CoA + H2O -> CoA + succinate [Zhuang 2008]; tiglyl-CoA + H2O -> CoA + (2E)-2-methylbut-2-enoic acid [Zhuang 2008]; butyryl-CoA + H2O -> butanoate + CoA [Willis 2008]; butyrylpanthetheine phosphate + H2O -> pantetheine phosphate + butyrate [Willis 2008]; lauroyl-CoA + H2O -> CoA + lauroate [Willis 2008]
Inhibitors (-) in Haemophilus influenzae: 4-hydroxyphenacyl-CoA [Zhuang 2008]; CoA (strong feedback inhibitor, product inhibition) [Zhuang 2008]; hexyl-CoA [Zhuang 2008]
Ki in Haemophilus influenzae: noncompetitive inhibition of YciA-catalyzed isobutyryl-CoA hydrolysis is observed which defined a Kii of 0.0047 mM (Vmax altered) and a Kis of 0.33 microM (Vmax/Km altered) [Zhuang 2008]; 0.0019 mM for hexyl-CoA [Zhuang 2008]; 0.0058 mM for 4-hydroxyphenacyl-CoA [Zhuang 2008]
KM in Haemophilus influenzae: 0.0016 mM for phenylacetyl-CoA (pH 7.5, 25°C, determined using the 5,5'-dithiobis(2-nitrobenzoic acid) spectrophotometric assay) [Zhuang 2008]; 0.0019 mM for n-octanoyl-CoA (pH 7.5, 25°C, determined using the 5,5'-dithiobis(2-nitrobenzoic acid) spectrophotometric assay) [Zhuang 2008]; 0.0021 mM for tiglyl-CoA (pH 7.5, 25°C, determined using the 5,5'-dithiobis(2-nitrobenzoic acid) spectrophotometric assay) [Zhuang 2008]; 0.0025 mM for myristoyl-CoA (pH 7.5, 25°C, determined using the 5,5'-dithiobis(2-nitrobenzoic acid) spectrophotometric assay) [Zhuang 2008]; 0.0035 mM for n-butyryl-CoA (pH 7.5, 25°C, determined using the 5,5'-dithiobis(2-nitrobenzoic acid) spectrophotometric assay) [Zhuang 2008]; 0.0037 mM for 3-hydroxyphenylacetyl-CoA (pH 7.5, 25°C, determined using the 5,5'-dithiobis(2-nitrobenzoic acid) spectrophotometric assay) [Zhuang 2008]; 0.0041 mM for n-hexanoyl-CoA (pH 7.5, 25°C, determined using the 5,5'-dithiobis(2-nitrobenzoic acid) spectrophotometric assay) [Zhuang 2008]; 0.0042 mM for linoleoyl-CoA (pH 7.5, 25°C, determined using the 5,5'-dithiobis(2-nitrobenzoic acid) spectrophotometric assay) [Zhuang 2008]; 0.0045 mM for n-decanoyl-CoA (pH 7.5, 25°C, determined using the 5,5'-dithiobis(2-nitrobenzoic acid) spectrophotometric assay) [Zhuang 2008]; 0.0047 mM for acetyl-CoA (pH 7.5, 25°C, determined using the 5,5'-dithiobis(2-nitrobenzoic acid) spectrophotometric assay) [Zhuang 2008]; 0.0059 mM for crotonyl-CoA (pH 7.5, 25°C, determined using the 5,5'-dithiobis(2-nitrobenzoic acid) spectrophotometric assay) [Zhuang 2008]; 0.006 mM for propionyl-CoA (pH 7.5, 25°C, determined using the 5,5'-dithiobis(2-nitrobenzoic acid) spectrophotometric assay) [Zhuang 2008]; 0.006 mM for lauroyl-CoA (pH 7.5, 25°C, determined using the 5,5'-dithiobis(2-nitrobenzoic acid) spectrophotometric assay) [Zhuang 2008]; 0.0064 mM for palmitoleoyl-CoA (pH 7.5, 25°C, determined using the 5,5'-dithiobis(2-nitrobenzoic acid) spectrophotometric assay) [Zhuang 2008]; 0.0076 mM for 4-hydroxyphenylacetyl-CoA (pH 7.5, 25°C, determined using the 5,5'-dithiobis(2-nitrobenzoic acid) spectrophotometric assay) [Zhuang 2008]; 0.0081 mM for glutaryl-CoA (pH 7.5, 25°C, determined using the 5,5'-dithiobis(2-nitrobenzoic acid) spectrophotometric assay) [Zhuang 2008]; 0.009 mM for beta-methylcrotonyl-CoA (pH 7.5, 25°C, determined using the 5,5'-dithiobis(2-nitrobenzoic acid) spectrophotometric assay) [Zhuang 2008]; 0.01 mM for stearoyl-CoA (pH 7.5, 25°C, determined using the 5,5'-dithiobis(2-nitrobenzoic acid) spectrophotometric assay) [Zhuang 2008]
KM in Haemophilus influenzae: 0.011 mM for oleoyl-CoA (pH 7.5, 25°C, determined using the 5,5'-dithiobis(2-nitrobenzoic acid) spectrophotometric assay) [Zhuang 2008]; 0.013 mM for isobutyryl-CoA (pH 7.5, 25°C, determined using the 5,5'-dithiobis(2-nitrobenzoic acid) spectrophotometric assay) [Zhuang 2008]; 0.014 mM for isovaleryl-CoA (pH 7.5, 25°C, determined using the 5,5'-dithiobis(2-nitrobenzoic acid) spectrophotometric assay) [Zhuang 2008]; 0.017 mM for palmitoyl-CoA (pH 7.5, 25°C, determined using the 5,5'-dithiobis(2-nitrobenzoic acid) spectrophotometric assay) [Zhuang 2008]; 0.02 mM for succinyl-CoA (pH 7.5, 25°C, determined using the 5,5'-dithiobis(2-nitrobenzoic acid) spectrophotometric assay) [Zhuang 2008]; 0.02 mM for DL-3-hydroxy-3-methylglutaryl-CoA (pH 7.5, 25°C, determined using the 5,5'-dithiobis(2-nitrobenzoic acid) spectrophotometric assay) [Zhuang 2008]; 0.031 mM for DL-3-hydroxybutyryl-CoA (pH 7.5, 25°C, determined using the 5,5'-dithiobis(2-nitrobenzoic acid) spectrophotometric assay) [Zhuang 2008]; 0.037 mM for acetoacetyl-CoA (pH 7.5, 25°C, determined using the 5,5'-dithiobis(2-nitrobenzoic acid) spectrophotometric assay) [Zhuang 2008]; 0.039 mM for arachidoyl-CoA (pH 7.5, 25°C, determined using the 5,5'-dithiobis(2-nitrobenzoic acid) spectrophotometric assay) [Zhuang 2008]; 0.14 mM for malonyl-CoA (pH 7.5, 25°C, determined using the 5,5'-dithiobis(2-nitrobenzoic acid) spectrophotometric assay) [Zhuang 2008]; 0.17 mM for methylmalonyl-CoA (pH 7.5, 25°C, determined using the 5,5'-dithiobis(2-nitrobenzoic acid) spectrophotometric assay) [Zhuang 2008]; 1.4 mM for n-butyryl-pantetheine phosphate (pH 7.5, 25°C, determined using the 5,5'-dithiobis(2-nitrobenzoic acid) spectrophotometric assay) [Zhuang 2008]; 0.0042 mM for lauroyl-CoA (N29A mutant protein) [Willis 2008]; 0.0066 mM for lauroyl-CoA (wild-type protein) [Willis 2008]; 0.013 mM for isobutyryl-CoA (wild-type protein) [Willis 2008]; 0.092 mM for isobutyryl-CoA (N29A mutant protein) [Willis 2008]
kcat in Haemophilus influenzae: for propionyl-S-n-acetylcysteamine (absorbance of 5-thio-2-nitrobenzoate formed by reaction of 5,5'-dithiobis(2-nitrobenzoic acid) is measured, Kcat is above 0.0001) [Zhuang 2008]; 0.078 s-1 for 4-hydroxybenzoyl-CoA (pH 7.5, 25°C, determined using the 5,5'-dithiobis(2-nitrobenzoic acid) spectrophotometric assay) [Zhuang 2008]; 0.27 s-1 for arachidoyl-CoA (pH 7.5, 25°C, determined using the 5,5'-dithiobis(2-nitrobenzoic acid) spectrophotometric assay) [Zhuang 2008]; 0.54 s-1 for beta-methylcrotonyl-CoA (absorbance of 5-thio-2-nitrobenzoate formed by reaction of 5,5'-dithiobis(2-nitrobenzoic acid) is measured) [Zhuang 2008]; 0.77 s-1 for stearoyl-CoA (pH 7.5, 25°C, determined using the 5,5'-dithiobis(2-nitrobenzoic acid) spectrophotometric assay) [Zhuang 2008]; 0.8 s-1 for n-butyrylpantethiene phosphate (pH 7.5, 25°C, determined using the 5,5'-dithiobis(2-nitrobenzoic acid) spectrophotometric assay) [Zhuang 2008]; 0.92 s-1 for crotonyl-CoA (absorbance of 5-thio-2-nitrobenzoate formed by reaction of 5,5'-dithiobis(2-nitrobenzoic acid) is measured) [Zhuang 2008]; 1.1 s-1 for methylmalonyl-CoA (absorbance of 5-thio-2-nitrobenzoate formed by reaction of 5,5'-dithiobis(2-nitrobenzoic acid) is measured) [Zhuang 2008]; 1.3 s-1 for acetyl-CoA (pH 7.5, 25°C, determined using the 5,5'-dithiobis(2-nitrobenzoic acid) spectrophotometric assay) [Zhuang 2008]; 1.7 s-1 for oleoyl-CoA (pH 7.5, 25°C, determined using the 5,5'-dithiobis(2-nitrobenzoic acid) spectrophotometric assay) [Zhuang 2008]; 2 s-1 for linoleoyl-CoA (pH 7.5, 25°C, determined using the 5,5'-dithiobis(2-nitrobenzoic acid) spectrophotometric assay) [Zhuang 2008]; 2.6 s-1 for tiglyl-CoA (pH 7.5, 25°C, determined using the 5,5'-dithiobis(2-nitrobenzoic acid) spectrophotometric assay) [Zhuang 2008]; 2.7 s-1 for palmitoyl-CoA (pH 7.5, 25°C, determined using the 5,5'-dithiobis(2-nitrobenzoic acid) spectrophotometric assay) [Zhuang 2008]; 3.3 s-1 for malonyl-CoA (pH 7.5, 25°C, determined using the 5,5'-dithiobis(2-nitrobenzoic acid) spectrophotometric assay) [Zhuang 2008]; 4.6 s-1 for n-octanoyl-CoA (pH 7.5, 25°C, determined using the 5,5'-dithiobis(2-nitrobenzoic acid) spectrophotometric assay) [Zhuang 2008]; 5.7 s-1 for palmitoleoyl-CoA (pH 7.5, 25°C, determined using the 5,5'-dithiobis(2-nitrobenzoic acid) spectrophotometric assay) [Zhuang 2008]; 6.9 s-1 for myristoyl-CoA (pH 7.5, 25°C, determined using the 5,5'-dithiobis(2-nitrobenzoic acid) spectrophotometric assay) [Zhuang 2008]
kcat in Haemophilus influenzae: 8.3 s-1 for DL-3-hydroxybutyryl-CoA (pH 7.5, 25°C, determined using the 5,5'-dithiobis(2-nitrobenzoic acid) spectrophotometric assay) [Zhuang 2008]; 8.9 s-1 for DL-3-hydroxy-3-methylglutaryl-CoA (pH 7.5, 25°C, determined using the 5,5'-dithiobis(2-nitrobenzoic acid) spectrophotometric assay) [Zhuang 2008]; 9.2 s-1 for lauroyl-CoA (pH 7.5, 25°C, determined using the 5,5'-dithiobis(2-nitrobenzoic acid) spectrophotometric assay) [Zhuang 2008]; 13 s-1 for n-decanoyl-CoA (pH 7.5, 25°C, determined using the 5,5'-dithiobis(2-nitrobenzoic acid) spectrophotometric assay) [Zhuang 2008]; 15 s-1 for hexanoyl-CoA (pH 7.5, 25°C, determined using the 5,5'-dithiobis(2-nitrobenzoic acid) spectrophotometric assay) [Zhuang 2008]; 22 s-1 for n-butyryl-CoA (pH 7.5, 25°C, determined using the 5,5'-dithiobis(2-nitrobenzoic acid) spectrophotometric assay) [Zhuang 2008]; 25 s-1 for propionyl-CoA (pH 7.5, 25°C, determined using the 5,5'-dithiobis(2-nitrobenzoic acid) spectrophotometric assay) [Zhuang 2008]; 30 s-1 for isovaleryl-CoA (pH 7.5, 25°C, determined using the 5,5'-dithiobis(2-nitrobenzoic acid) spectrophotometric assay) [Zhuang 2008]; 35 s-1 for acetoacetyl-CoA (pH 7.5, 25°C, determined using the 5,5'-dithiobis(2-nitrobenzoic acid) spectrophotometric assay) [Zhuang 2008]; 75 s-1 for 4-hydroxyphenylacetyl-CoA (pH 7.5, 25°C, determined using the 5,5'-dithiobis(2-nitrobenzoic acid) spectrophotometric assay) [Zhuang 2008]; 100 s-1 for glutaryl-CoA (pH 7.5, 25°C, determined using the 5,5'-dithiobis(2-nitrobenzoic acid) spectrophotometric assay) [Zhuang 2008]; 130 s-1 for phenylacetyl-CoA (pH 7.5, 25°C, determined using the 5,5'-dithiobis(2-nitrobenzoic acid) spectrophotometric assay) [Zhuang 2008]; 140 s-1 for isobutyryl-CoA (pH 7.5, 25°C, determined using the 5,5'-dithiobis(2-nitrobenzoic acid) spectrophotometric assay) [Zhuang 2008]; 140 s-1 for 3-hydroxyphenylacetyl-CoA (pH 7.5, 25°C, determined using the 5,5'-dithiobis(2-nitrobenzoic acid) spectrophotometric assay) [Zhuang 2008]; 190 s-1 for succinyl-CoA (pH 7.5, 25°C, determined using the 5,5'-dithiobis(2-nitrobenzoic acid) spectrophotometric assay) [Zhuang 2008]; D44A mutant protein: value below 0.001 s-1 for isobutyryl-CoA and lauroyl-CoA [Willis 2008]; 0.08 s-1 for butyrylpantetheine phosphate (wild-type protein) [Willis 2008]; 2.34 s-1 for isobutyryl-CoA (N29A mutant protein) [Willis 2008]; 2.57 s-1 for lauroyl-CoA (N29A mutant protein) [Willis 2008]; 6.7 s-1 for butyryl-CoA (wild-type protein) [Willis 2008]
kcat in Haemophilus influenzae: 9.2 s-1 for lauroyl-CoA (wild-type protein) [Willis 2008]; 138 s-1 for isobutyryl-CoA (wild-type protein) [Willis 2008]
kcat/KM in Haemophilus influenzae: 0.1 mM-1 s-1 for butyrylpantetheine phosphate (wild-type protein) [Willis 2008]; 25 mM-1 s-1 for isobutyryl-CoA (N29A mutant protein) [Willis 2008]; 100 mM-1 s-1 for butyryl-CoA (wild-type protein) [Willis 2008]; 610 mM-1 s-1 for lauroyl-CoA (N29A mutant protein) [Willis 2008]; 1400 mM-1 s-1 for lauroyl-CoA (wild-type protein) [Willis 2008]; 11000 mM-1 s-1 for isobutyryl-CoA (wild-type protein) [Willis 2008]
Localisation in Haemophilus influenzae: cytoplasm [Zhuang 2008]
Variants in Haemophilus influenzae: D44A (putative catalytic residue) [Willis 2008]; N29A (involved in substrate binding) [Willis 2008]
Subunits in Haemophilus influenzae: homohexamer (determined by using equilibrium sedimentation techniques) [Zhuang 2008]; homohexamer (6 * 17000, crystal structure analysis) [Willis 2008]
Molecular weight in Haemophilus influenzae: 16630 Da (His-tagged YciA protein, determined by electrospray ionization mass spectrometry, N-terminal methionine is removed) [Zhuang 2008]; 17000 Da (6 * 17000, crystal structure analysis) [Willis 2008]
pH optimum in Haemophilus influenzae: 7.5 (assay at) [Zhuang 2008]
Temperature optimum in Haemophilus influenzae: 25 °C (assay at) [Zhuang 2008]
Stability in Haemophilus influenzae: YciA is a highly soluble, robust protein [Zhuang 2008]
Crystal structure in Haemophilus influenzae: hanging drop vapor diffusion method [Willis 2008]
Cloning in Haemophilus influenzae: the gene encoding YciA is amplified by PCR and expressed in Escherichia coli strain BL21 (DE3) [Zhuang 2008]; expressed in Escherichia coli BL21(DE3) [Willis 2008]
Purification in Haemophilus influenzae: Cells are harvested by centrifugation, and the cell pellet is suspended in HEPES buffer containing 2 mM DTT and 0.2 mM phenylmethanesulfonyl fluoride. The cells are lysed in a French press and the lysate is centrifuged. The supernatant is loaded onto a DEAE Sepharose Fast Flow column equilibrated with HEPES buffer. A linear gradient of KCl in 50 mM Hepes is used to elute the protein. Desired fractions are pooled, concentrated and subjected to ammonium sulfate fractionation. The 40-60% ammonium sulfate fraction is centrifuged, the protein pellet is dissolved, loaded onto a size exclusion column and eluted with 10 mM HEPES containing 0.15 M KCl. [Zhuang 2008]
Names used in Haemophilus influenzae: acyl-CoA hydrolase [Zhuang 2008]; thioesterase [Zhuang 2008]; YciA [Zhuang 2008]; acyl-Coenzyme A thioesterase [Willis 2008]

Protein in Escherichia coli K-12: studied in [Guo 2009]
Substrates and products in Escherichia coli K-12: 2,3-dihydroxybenzoyl-CoA + H2O -> CoA + 2,3-dihydroxybenzoate [Guo 2009]; 2,3-dihydroxybenzoyl-EntB + H2O -> EntB + 2,3-dihydroxybenzoate [Guo 2009]; 2,4-dihydroxybenzoyl-CoA + H2O -> CoA + 2,4-dihydroxybenzoate [Guo 2009]; 3,4-dihydroxybenzoyl-CoA + H2O -> CoA + 3,4-dihydroxybenzoate [Guo 2009]; 3,5-dihydroxybenzoyl-CoA + H2O -> CoA + 3,5-dihydroxybenzoate [Guo 2009]; 3-hydroxybenzoyl-CoA + H2O -> CoA + 3-hydroxybenzoate [Guo 2009]; 4-hydroxybenzoyl-CoA + H2O -> CoA + 4-hydroxybenzoate [Guo 2009]; benzoyl-CoA + H2O -> CoA + benzoate [Guo 2009]; EntH is unable to recognize acetyl-CoA, salicylyl-N-acetylcystamine or 2,3-dihydroxybenzoyl-N-acetylcystamine [Guo 2009]; palmitoyl-CoA + H2O -> CoA + palmitate [Guo 2009]; salicylyl-CoA + H2O -> CoA + salicylate [Guo 2009]; salicylyl-EntB + H2O -> EntB + salicylate [Guo 2009]
Activators (+) in Escherichia coli K-12: EntH active site consists of Gln48, Gly55, Glu63, Thr64, Ser67, Met68, and Gly82 [Guo 2009]
KM in Escherichia coli K-12: 0.00425 mM for palmitoyl-CoA (wild-type, at room temperature) [Guo 2009]; 0.0375 mM for 2,3-dihydroxybenzoyl-CoA (mutant H54A, at room temperature) [Guo 2009]; 0.116 mM for 2,3-dihydroxybenzoyl-EntB (wild-type, at room temperature) [Guo 2009]; 0.161 mM for 2,3-dihydroxybenzoyl-CoA (wild-type, at room temperature) [Guo 2009]; 0.162 mM for salicylyl-CoA (mutant H54A, at room temperature) [Guo 2009]; 0.176 mM for salicylyl-CoA (wild-type, at room temperature) [Guo 2009]; 0.19 mM for 4-hydroxybenzoyl-CoA (wild-type, at room temperature) [Guo 2009]; 0.196 mM for salicylyl-CoA (mutant S67C, at room temperature) [Guo 2009]; 0.212 mM for 3,4-dihydroxybenzoyl-CoA (wild-type, at room temperature) [Guo 2009]; 0.219 mM for 2,4-dihydroxybenzoyl-CoA (wild-type, at room temperature) [Guo 2009]; 0.256 mM for 3,5-dihydroxybenzoyl-CoA (wild-type, at room temperature) [Guo 2009]; 0.263 mM for salicylyl-CoA (mutant S67A, at room temperature) [Guo 2009]; 0.265 mM for 3-hydroxybenzoyl-CoA (wild-type, at room temperature) [Guo 2009]; 0.272 mM for salicylyl-EntB (wild-type, at room temperature) [Guo 2009]; 0.329 mM for 2,3-dihydroxybenzoyl-CoA (mutant S67A, at room temperature) [Guo 2009]; 0.373 mM for salicylyl-CoA (mutant M68A, at room temperature) [Guo 2009]; 0.383 mM for 2,3-dihydroxybenzoyl-CoA (mutant T64S, at room temperature) [Guo 2009]; 0.454 mM for 2,3-dihydroxybenzoyl-CoA (mutant S67C, at room temperature) [Guo 2009]; 0.475 mM for benzoyl-CoA (wild-type, at room temperature) [Guo 2009]; 0.505 mM for 2,3-dihydroxybenzoyl-CoA (mutant Q48N, at room temperature) [Guo 2009]; 0.672 mM for salicylyl-CoA (mutant T64S, at room temperature) [Guo 2009]; 0.729 mM for salicylyl-CoA (mutant Q48N, at room temperature) [Guo 2009]; 1.42 mM for 2,3-dihydroxybenzoyl-CoA (mutant M68A, at room temperature) [Guo 2009]
kcat in Escherichia coli K-12: 0.00217 s-1 for 2,3-dihydroxybenzoyl-CoA (mutant H54A, at room temperature) [Guo 2009]; 0.00333 s-1 for 2,3-dihydroxybenzoyl-CoA (mutant S67C, at room temperature) [Guo 2009]; 0.0112 s-1 for 2,3-dihydroxybenzoyl-CoA (mutant S67A, at room temperature) [Guo 2009]; 0.0155 s-1 for 2,3-dihydroxybenzoyl-CoA (mutant Q48N, at room temperature) [Guo 2009]; 0.019 s-1 for salicylyl-CoA (mutant H54A, at room temperature) [Guo 2009]; 0.0342 s-1 for 2,4-dihydroxybenzoyl-CoA (wild-type, at room temperature) [Guo 2009]; 0.0507 s-1 for salicylyl-CoA (mutant S67A, at room temperature) [Guo 2009]; 0.051 s-1 for salicylyl-CoA (mutant S67C, at room temperature) [Guo 2009]; 0.0678 s-1 for salicylyl-CoA (mutant Q48N, at room temperature) [Guo 2009]; 0.0778 s-1 for salicylyl-CoA (mutant M68A, at room temperature) [Guo 2009]; 0.138 s-1 for 2,3-dihydroxybenzoyl-CoA (mutant T64S, at room temperature) [Guo 2009]; 0.14 s-1 for 2,3-dihydroxybenzoyl-EntB (wild-type, at room temperature) [Guo 2009]; 0.154 s-1 for palmitoyl-CoA (wild-type, at room temperature) [Guo 2009]; 0.207 s-1 for 4-hydroxybenzoyl-CoA (wild-type, at room temperature) [Guo 2009]; 0.23 s-1 for 3,4-dihydroxybenzoyl-CoA (wild-type, at room temperature) [Guo 2009]; 0.372 s-1 for 2,3-dihydroxybenzoyl-CoA (wild-type, at room temperature) [Guo 2009]; 0.533 s-1 for 2,3-dihydroxybenzoyl-CoA (mutant M68A, at room temperature) [Guo 2009]; 1.38 s-1 for salicylyl-CoA (mutant T64S, at room temperature) [Guo 2009]; 4.63 s-1 for salicylyl-CoA (wild-type, at room temperature) [Guo 2009]; 4.83 s-1 for salicylyl-EntB (wild-type, at room temperature) [Guo 2009]; 7.45 s-1 for 3,5-dihydroxybenzoyl-CoA (wild-type, at room temperature) [Guo 2009]; 10.3 s-1 for 3-hydroxybenzoyl-CoA (wild-type, at room temperature) [Guo 2009]; 13.9 s-1 for benzoyl-CoA (wild-type, at room temperature) [Guo 2009]
Variants in Escherichia coli K-12: E63A (no catalytic activity toward salicylyl-CoA and 2,3-dihydroxybenzoyl-CoA) [Guo 2009]; E63D (no catalytic activity toward salicylyl-CoA and 2,3-dihydroxybenzoyl-CoA) [Guo 2009]; E63Q (no catalytic activity toward salicylyl-CoA and 2,3-dihydroxybenzoyl-CoA) [Guo 2009]; H54A (229fold decrease in catalytic efficiency toward salicylyl-CoA) [Guo 2009]; M68A (130fold decrease in catalytic efficiency toward salicylyl-CoA) [Guo 2009]; Q48A (no catalytic activity toward salicylyl-CoA and 2,3-dihydroxybenzoyl-CoA) [Guo 2009]; Q48N (290fold decrease in catalytic efficiency toward salicylyl-CoA) [Guo 2009]; S67A (140fold decrease in catalytic efficiency toward salicylyl-CoA) [Guo 2009]; S67C (decrease in catalytic efficiency toward salicylyl-CoA) [Guo 2009]; T64S (13fold decrease in catalytic efficiency toward salicylyl-CoA) [Guo 2009]
Subunits in Escherichia coli K-12: homotetramer [Guo 2009]
Molecular weight in Escherichia coli K-12: 54400 Da (gel filtration) [Guo 2009]
Storage in Escherichia coli K-12: -20°C, PBS buffer, pH 7.4, 10% glycerol [Guo 2009]
Cloning in Escherichia coli K-12: overexpressed with a C-terminal hexahistidine tag [Guo 2009]
Purification in Escherichia coli K-12: to homogeneity by metal chelating chromatography and gel filtration [Guo 2009]
Names used in Escherichia coli K-12: EntH [Guo 2009]; TEII [Guo 2009]; type II thioesterase [Guo 2009]

Protein in Sus scrofa: studied in [Srere 1959, Yamada 1996, Lee 1979, Bostrom 2004]
Natural substrates and products in Sus scrofa: palmitoyl-CoA + H2O -> CoA + palmitate [Yamada 1996]; hexadecanoyl-CoA + H2O -> CoA + hexadecanoate (reaction at 60% the rate of acetoacetyl-CoA hydrolysis) [Lee 1979]; MTE-II may play an important role in the pregnant porcine ovary for maintaining successful gestation [Bostrom 2004]
Substrates and products in Sus scrofa: hexadecanoyl-CoA + H2O -> CoA + hexadecanoate (i.e. palmitoyl-CoA) [Yamada 1996]; oleoyl-CoA + H2O -> CoA + oleate [Yamada 1996]; 3-hydroxybutyryl-CoA + H2O -> CoA + 3-hydroxybutanoate (reaction at 4.3% the rate of acetoacetyl-CoA hydrolysis) [Lee 1979]; 3-hydroxydecanoyl-CoA + H2O -> CoA + 3-hydroxydecanoate (reaction at 1.4% the rate of acetoacetyl-CoA hydrolysis) [Lee 1979]; 3-oxodecanoyl-CoA + H2O -> CoA + 3-oxodecanoate [Lee 1979]; acetoacetyl-CoA + H2O -> CoA + acetoacetate (best substrate) [Lee 1979]; acetyl-CoA + H2O -> CoA + acetate (reaction at 33% the rate of acetoacetyl-CoA hydrolysis) [Lee 1979]; acyl-CoA + H2O -> CoA + a carboxylate [Lee 1979]; crotonyl-CoA + H2O -> CoA + crotonate (i.e. [trans]-2-butenoyl-CoA, reaction at 9.4% the rate of acetoacetyl-CoA hydrolysis) [Lee 1979]; decanoyl-CoA + H2O -> CoA + decanoate (reaction at 89% the rate of acetoacetyl-CoA hydrolysis) [Lee 1979]; no substrates are malonyl-CoA, acetoacetyl glutathione, acetoacetyl N-acetylcysteamine or acetoacetyl pantetheine [Lee 1979]; n-butyryl-CoA + H2O -> CoA + n-butanoate (reaction at 81% the rate of acetoacetyl-CoA hydrolysis) [Lee 1979]; oleoyl-CoA + H2O -> CoA + oleate (i.e. [cis]-9-octadecenoyl-CoA, reaction at 40% the rate of acetoacetyl-CoA hydrolysis) [Lee 1979]; succinyl-CoA + H2O -> CoA + succinate (reaction at 33% the rate of acetoacetyl-CoA hydrolysis) [Lee 1979]
Metals and ions in Sus scrofa: Ca2+ (activation, 0.1-2 mM) [Lee 1979]
Activators (+) in Sus scrofa: bovine serum albumin (activation) [Lee 1979]; bovine serum albumin (only with long-chain acyl-CoA as substrate) [Lee 1979]
Inhibitors (-) in Sus scrofa: Mn2+ [Yamada 1996, Lee 1979]; ADP [Lee 1979]; AMP (acetyl-CoA as substrate) [Lee 1979]; ATP (competitive to acetyl-CoA) [Lee 1979]; citrate [Lee 1979]; CoA-S-S-CoA (competitive to acetyl-CoA; i.e. oxidized CoA, additive with NADH, kinetics) [Lee 1979]; CoASH (product inhibition, acetyl-CoA as substrate, kinetics) [Lee 1979]; Cu2+ [Lee 1979]; diethyldicarbonate [Lee 1979]; diisopropylfluorophosphate [Lee 1979]; GTP (acetyl-CoA as substrate) [Lee 1979]; hexadecanoyl-CoA (substrate inhibition) [Lee 1979]; malate (weak) [Lee 1979]; no inhibition by EDTA, Mg2+, Fe2+, NAD+, NADP+, NADPH, glutamate, 2-oxoglutarate, pyruvate, alanine, asparagine, succinate; no inhibition by NEM [Lee 1979]; NADH (additive with oxidized CoA, noncompetitive) [Lee 1979]; Ni2+ [Lee 1979]; PMSF (no inhibition) [Lee 1979]; Zn2+ [Lee 1979]
Ki in Sus scrofa: 0.008 mM for CoA (pH 8.0, 28°C, versus acetyl-CoA) [Lee 1979]; 0.052 mM for ATP (pH 8.0, 28°C, versus acetyl-CoA) [Lee 1979]; 0.053 mM for CoA-S-S-CoA (pH 8.0, 28°C, versus acetyl-CoA) [Lee 1979]; 0.085 mM for CoA-S-S-CoA (pH 8.0, 28°C, with palmitoyl-CoA as substrate) [Lee 1979]; 0.5 mM for NADH (pH 8.0, 28°C, with palmitoyl-CoA as substrate) [Lee 1979]
KM in Sus scrofa: 0.048 mM for acetyl-CoA [Lee 1979]; 0.048 mM for acetoacetyl-CoA [Lee 1979]; 0.048 mM for succinyl-CoA [Lee 1979]; 0.048 mM for n-butyryl-CoA [Lee 1979]; 0.048 mM for n-decanoyl-CoA [Lee 1979]
Specific activity in Sus scrofa: 2.7 µmol/min/mg (partially purified enzyme) [Lee 1979]
Localisation in Sus scrofa: cytosol [Yamada 1996, Lee 1979, Bostrom 2004]; mitochondrion [Lee 1979, Bostrom 2004]
Source tissue in Sus scrofa: brain [Srere 1959, Yamada 1996]; cardiac muscle [Lee 1979]; corpus luteum (MTE-II is strongly upregulated in corpus luteum during pregnancy) [Bostrom 2004]
Molecular weight in Sus scrofa: 300000 Da (gel filtration) [Lee 1979]
pH optimum in Sus scrofa: 8 (assay at) [Lee 1979]
Temperature optimum in Sus scrofa: 28 °C (assay at) [Lee 1979]
pI in Sus scrofa: 4.5 [Lee 1979]
pH stability in Sus scrofa: additional information [Srere 1959]
Thermal stability in Sus scrofa: 45 °C (5 min, in 0.02 M Tris-buffer, pH 8.0, 15-19% loss of activity, 10 min, 35-38% loss of activity) [Lee 1979]; 47.5 °C (5 min, in 0.02 M Tris-buffer, pH 8.0, 35-39% loss of activity) [Lee 1979]; 50 °C (5 min, in 0.02 M Tris-buffer, pH 8.0, 80% loss of activity) [Lee 1979]
Purification in Sus scrofa: 9.7fold [Srere 1959]; partial, 44.3fold [Lee 1979]
Names used in Sus scrofa: MTE-II [Bostrom 2004]; type II acyl-CoA thioesterase [Bostrom 2004]

Protein in Cereibacter sphaeroides: studied in [Boyce 1984, Seay 1986]
Natural substrates and products in Cereibacter sphaeroides: palmitoyl-CoA + H2O -> CoA + palmitate [Boyce 1984]; acyl-CoA + H2O -> CoA + a carboxylate [Seay 1986]; hexadecanoyl-CoA + H2O -> CoA + hexadecanoate (preferred substrate) [Seay 1986]; hexadecanoyl-CoA + H2O -> CoA + hexadecanoate (i.e. palmitoyl-CoA) [Seay 1986]
Substrates and products in Cereibacter sphaeroides: dodecanoyl-CoA + H2O -> CoA + dodecanoate (i.e. lauroyl-CoA) [Boyce 1984, Seay 1986]; hexadecanoyl-CoA + H2O -> CoA + hexadecanoate (i.e. palmitoyl-CoA) [Boyce 1984]; linolenoyl-CoA + H2O -> CoA + linolenoate [Boyce 1984]; linoleoyl-CoA -> CoA + linoleate [Boyce 1984]; myristoleoyl-CoA + H2O -> CoA + myristoleic acid [Boyce 1984]; myristoyl-CoA + H2O -> CoA + myristate [Boyce 1984]; n-butyryl-CoA + H2O -> CoA + n-butanoate [Boyce 1984, Seay 1986]; octadecanoyl-CoA + H2O -> CoA + octadecanoate (i.e. stearoyl-CoA) [Boyce 1984, Seay 1986]; oleoyl-CoA + H2O -> CoA + oleate [Boyce 1984]; palmitoleoyl-CoA + H2O -> CoA + palmitoleoate [Boyce 1984]; tetradecanoyl-CoA + H2O -> CoA + tetradecanoate (i.e. myristoyl-CoA) [Boyce 1984]; vaccenoyl-CoA + H2O -> CoA + vaccenoate [Boyce 1984]; 3-hydroxydecanoyl-CoA + H2O -> CoA + 3-hydroxydecanoate [Seay 1986]; acyl-CoA + H2O -> CoA + a carboxylate (broad specificity for medium-chain to long-chain acyl-CoA) [Seay 1986]; acyl-CoA + H2O -> CoA + a carboxylate (saturated and unsaturated acyl-CoA) [Seay 1986]; decanoyl-CoA + H2O -> CoA + decanoate [Seay 1986]; hexadecanoyl-CoA + H2O -> CoA + hexadecanoate (best substrate) [Seay 1986]; hexanoyl-CoA + H2O -> CoA + hexanoate (poor substrate) [Seay 1986]; octadecanoyl-CoA + H2O -> CoA + octadecanoate (preferred substrate) [Seay 1986]; octanoyl-CoA + H2O -> CoA + octanoate [Seay 1986]; tetradecanoyl-CoA + H2O -> CoA + tetradecanoate [Seay 1986]; vaccenoyl-CoA + H2O -> CoA + vaccenoate (i.e. [trans]-11-octadecenoyl-CoA, preferred substrate of unsaturated acyl-CoA) [Seay 1986]
Inhibitors (-) in Cereibacter sphaeroides: diisopropylfluorophosphate (0.01 mM inhibits) [Boyce 1984]; diisopropylfluorophosphate (no inhibition) [Seay 1986]
KM in Cereibacter sphaeroides: 0.0000158 mM for hexadecanoyl-CoA [Boyce 1984]; 0.00084 mM for vaccenoyl-CoA [Boyce 1984]; 0.0014 mM for linoleoyl-CoA [Boyce 1984]; 0.00162 mM for oleoyl-CoA [Boyce 1984]; 0.00186 mM for hexadecanoyl-CoA [Boyce 1984]; 0.0046 mM for myristoleoyl-CoA [Boyce 1984]; 0.00786 mM for linolenoyl-CoA [Boyce 1984]; 0.00867 mM for tetradecanoyl-CoA [Boyce 1984]; 0.04468 mM for dodecanoyl-CoA [Boyce 1984]; 0.0004 mM for octadecanoyl-CoA (pH 7.8, 22°C) [Seay 1986]; 0.0005 mM for hexadecanoyl-CoA (pH 7.8, 22°C) [Seay 1986]; 0.0017 mM for tetradecanoyl-CoA (pH 7.8, 22°C) [Seay 1986]; 0.0018 mM for dodecanoyl-CoA (pH 7.8, 22°C) [Seay 1986]; 0.0027 mM for decanoyl-CoA (pH 7.8, 22°C) [Seay 1986]; 0.0055 mM for hexanoyl-CoA (pH 7.8, 22°C) [Seay 1986]; 0.007 mM for octanoyl-CoA (pH 7.8, 22°C) [Seay 1986]; 0.013 mM for butyryl-CoA (pH 7.8, 22°C) [Seay 1986]
Specific activity in Cereibacter sphaeroides: 67.5 µmol/min/mg [Boyce 1984]; 41.6 µmol/min/mg (purified enzyme, decanoyl-CoA as substrate) [Seay 1986]
Localisation in Cereibacter sphaeroides: cytosol [Seay 1986]
Subunits in Cereibacter sphaeroides: dimer (2 * 12500, SDS-PAGE) [Boyce 1984]
Molecular weight in Cereibacter sphaeroides: 12500 Da (2 * 12500, SDS-PAGE) [Boyce 1984]; 22400 Da (gel filtration, thioesterase I) [Boyce 1984]; 24000 Da (gel filtration, sedimentation velocity) [Boyce 1984]; 120000 Da (native PAGE) [Seay 1986]
pH optimum in Cereibacter sphaeroides: 8 [Boyce 1984]; 8 (assay at) [Seay 1986]; 8.3-8.5 [Seay 1986]
Temperature optimum in Cereibacter sphaeroides: 20 °C (assay at) [Seay 1986]
Stability in Cereibacter sphaeroides: glycerol and palmitoyl-CoA stabilize [Boyce 1984]; glycerol or ethylene glycol stabilize [Seay 1986]
Storage in Cereibacter sphaeroides: -20°C over 1 month [Boyce 1984]; -20°C, in 20% v/v glycerol or ethylene glycol, t1/2: 1 year [Seay 1986]; 4°C, in 50-70% ethylene glycol, t1/2: 60 days, upon removal of ethylene glycol: t1/2: 15 days [Seay 1986]; room temperature, not more than 1 day [Seay 1986]
Purification in Cereibacter sphaeroides: 10000fold [Boyce 1984]; 5300fold [Seay 1986]

References:
[Srere 1959] Srere, P.A.; Seubert, W.; Lynen, F. Palmityl coenzyme A deacylase (1959), Biochim. Biophys. Acta, 33, 313-318.
[Boyce 1984] Boyce, S.G.; Luecking, D.R. Purification and characterization of long-chain acyl coenzyme A thioesterase from Rhodopseudomonas sphaeroides (1984), Biochemistry, 23, 141-147.
[Poupon 1999] Poupon, V.; Begue, B.; Gagnon, J.; Dautry-Varsat, A.; Cerf-Bensussan, N.; Benmerah, A. Molecular cloning and characterization of MT-ACT48, a novel mitochondrial acyl-CoA thioesterase (1999), J. Biol. Chem., 274, 19188-19194.
[Yamada 1996] Yamada, J.; Furihata, T.; Tamura, H.; Watanabe, T.; Suga, T. Long-chain acyl-CoA hydrolase from rat brain cytosol: purification, characterization, and immunohistochemical localization (1996), Arch. Biochem. Biophys., 326, 106-114.
[Seay 1986] Seay, T.; Lucking, D.R. Purification and properties of acyl coenzyme A thioesterase II from Rhodopseudomonas sphaeroides (1986), Biochemistry, 25, 2480-2485.
[Lee 1979] Lee, K.Y.; Schulz, H. Isolation, properties, and regulation of a mitochondrial acyl coenzyme A thioesterase from pig heart (1979), J. Biol. Chem., 254, 4516-4523.
[Bostrom 2004] Bostrom, M.; Alexson, S.E.H.; Lundgren, B.; Nelson, B.D.; DePierre, J.W. The expression of cytosolic and mitochondrial type II acyl-CoA thioesterases is upregulated in the porcine corpus luteum during pregnancy (2004), Prostaglandins Leukot. Essent. Fatty Acids, 71, 319-327.
[Zhuang 2008] Zhuang, Z.; Song, F.; Zhao, H.; Li, L.; Cao, J.; Eisenstein, E.; Herzberg, O.; Dunaway-Mariano, D. Divergence of function in the hot dog fold enzyme superfamily: the bacterial thioesterase YciA (2008), Biochemistry, 47, 2789-2796.
[Guo 2009] Guo, Z.F.; Sun, Y.; Zheng, S.; Guo, Z. Preferential hydrolysis of aberrant iIntermediates by the type II thioesterase in Escherichia coli nonribosomal enterobactin synthesis: substrate specificities and mutagenic studies on the active-site residues (dagger) (2009), Biochemistry, 48, 1712-1722.
[Willis 2008] Willis, M.A.; Zhuang, Z.; Song, F.; Howard, A.; Dunaway-Mariano, D.; Herzberg, O. Structure of YciA from Haemophilus influenzae (HI0827), a hexameric broad specificity acyl-coenzyme A thioesterase (2008), Biochemistry, 47, 2797-2805.